CDK9 (cyclin dependent kinase 9)
Homo sapiens, CollecTRI2

Regulator class: candidate transcription cofactor
Content: signed links from curated resources and from text mining of abstracts (ExTRI2); counts in brackets are statements of an increase or a decrease

Activated targets (91):
- TCEAL1 (transcription elongation factor A like 1): ExTRI2; PMID 7715077
- CXCL8 (C-X-C motif chemokine ligand 8): ExTRI2 (4 up, 0 down); PMID 29649811, 29926596
- DDIT3 (DNA damage inducible transcript 3): ExTRI2 (3 up, 0 down); PMID 30209133
- BMPR2 (bone morphogenetic protein receptor type 2): ExTRI2; PMID 16615932
- SRGN (serglycin): ExTRI2; PMID 33164842
- MKNK1 (MAPK interacting serine/threonine kinase 1): ExTRI2; PMID 25277198
- POU5F1 (POU class 5 homeobox 1): ExTRI2; PMID 25263550
- HEXIM1 (HEXIM P-TEFb complex subunit 1): ExTRI2 (2 up, 0 down); PMID 24886624, 27791144
- PARP1 (poly(ADP-ribose) polymerase 1): ExTRI2; PMID 36313366
- AKT2 (AKT serine/threonine kinase 2): ExTRI2; PMID 30536701
- RIGI (RNA sensor RIG-I): ExTRI2; PMID 28077651
- TAT (tyrosine aminotransferase): ExTRI2 (15 up, 0 down); PMID 9334323, 16103164, 19275730, 9557739, 9334326, 10617616, 10467404, 32188727 and 6 more
- BIRC6 (baculoviral IAP repeat containing 6): ExTRI2; PMID 28520795
- COMP (cartilage oligomeric matrix protein): ExTRI2; PMID 24470357
- MMP13 (matrix metallopeptidase 13): ExTRI2; PMID 24470357
- BAX (BCL2 associated X, apoptosis regulator): ExTRI2; PMID 36313366
- TNF (tumor necrosis factor): ExTRI2 (5 up, 1 down); PMID 11730934, 20805562
- NQO1 (NAD(P)H quinone dehydrogenase 1): ExTRI2; PMID 31887452
- HOXA9 (homeobox A9): ExTRI2; PMID 24445865
- JUNB (JunB proto-oncogene, AP-1 transcription factor subunit): ExTRI2; PMID 36998071
- HES1 (hes family bHLH transcription factor 1): ExTRI2, SIGNOR (2 up, 0 down); PMID 15546612
- SLC26A3 (solute carrier family 26 member 3): ExTRI2; PMID 11431425
- IL12B (interleukin 12B): ExTRI2; PMID 25931145
- RBPJ (recombination signal binding protein for immunoglobulin kappa J region): ExTRI2; PMID 27322058
- SRF (serum response factor): ExTRI2; PMID 28608935
- CCND1 (cyclin D1): ExTRI2 (3 up, 0 down); PMID 29471852, 22964485, 17098279
- NRG1 (neuregulin 1): ExTRI2; PMID 27918433
- ATF4 (activating transcription factor 4): ExTRI2 (2 up, 0 down); PMID 33582407, 30209133
- BCL2 (BCL2 apoptosis regulator): ExTRI2 (6 up, 0 down); PMID 26812885, 25277198, 36313366, 33122847, 34267880, 17098279
- MDM4 (MDM4 regulator of p53): ExTRI2 (5 up, 0 down); PMID 32934219
- SOX2 (SRY-box transcription factor 2): ExTRI2; PMID 34359807
- MCL1 (MCL1 apoptosis regulator, BCL2 family member): ExTRI2 (38 up, 3 down); PMID 31243099, 32296028, 31827241, 34267880, 29269870, 35605362, 24362439, 37128897 and 34 more
- AR (androgen receptor): ExTRI2 (3 up, 0 down); PMID 20980437, 22095517, 33932081, 27582311
- SCN9A (sodium voltage-gated channel alpha subunit 9): ExTRI2 (3 up, 0 down); PMID 38167752
- PPP1R13L (protein phosphatase 1 regulatory subunit 13 like): ExTRI2 (2 up, 0 down); PMID 31866490
- GCLC (glutamate-cysteine ligase catalytic subunit): ExTRI2; PMID 31887452
- NFKBIA (NFKB inhibitor alpha): ExTRI2; PMID 17098279
- IFIT2 (interferon induced protein with tetratricopeptide repeats 2): ExTRI2; PMID 23596302
- HOTAIR (HOX transcript antisense RNA): ExTRI2 (3 up, 0 down); PMID 35121112
- CFLAR (CASP8 and FADD like apoptosis regulator): ExTRI2 (3 up, 0 down); PMID 24362439, 36979907
- CYP1B1 (cytochrome P450 family 1 subfamily B member 1): ExTRI2; PMID 25233930
- IRF1 (interferon regulatory factor 1): ExTRI2; PMID 28077651
- ACTA2 (actin alpha 2, smooth muscle): ExTRI2; PMID 36313366
- IL6 (interleukin 6): ExTRI2; PMID 29926596
- UBE2A (ubiquitin conjugating enzyme E2 A): ExTRI2 (2 up, 0 down); PMID 19844166, 22722497, 22592529
- CYP1A1 (cytochrome P450 family 1 subfamily A member 1): ExTRI2; PMID 37515497
- PIM3 (Pim-3 proto-oncogene, serine/threonine kinase): ExTRI2; PMID 36998071
- GRM5 (glutamate metabotropic receptor 5): ExTRI2 (2 up, 0 down); PMID 31454988
- PPARG (peroxisome proliferator activated receptor gamma): ExTRI2; PMID 16484339
- XRN2 (5'-3' exoribonuclease 2): ExTRI2; PMID 26728557
- IMPDH2 (inosine monophosphate dehydrogenase 2): ExTRI2; PMID 37063434
- MAF (MAF bZIP transcription factor): ExTRI2; PMID 22964485
- CDKN3 (cyclin dependent kinase inhibitor 3): ExTRI2; PMID 35910692
- MIR206 (microRNA 206): ExTRI2; PMID 28608935
- RAD51 (RAD51 recombinase): ExTRI2; PMID 18381438
- CCNB1 (cyclin B1): ExTRI2 (3 up, 0 down); PMID 26812885, 27486754, 33122847
- CEBPB (CCAAT enhancer binding protein beta): ExTRI2; PMID 17251582
- KDM6B (lysine demethylase 6B): ExTRI2; PMID 31289198
- SOX9 (SRY-box transcription factor 9): ExTRI2; PMID 34359807
- KDM6A (lysine demethylase 6A): ExTRI2; PMID 31289198
- MYOD1 (myogenic differentiation 1): ExTRI2; PMID 28608935
- NFE2L2 (NFE2 like bZIP transcription factor 2): ExTRI2 (2 up, 0 down); PMID 29297149, 31887452
- CCNT1 (cyclin T1): ExTRI2 (2 up, 0 down); PMID 12368904, 22276149, 10958691
- BCL2A1 (BCL2 related protein A1): ExTRI2; PMID 33259592
- PRDM14 (PR/SET domain 14): ExTRI2; PMID 25263550
- ADAMTS5 (ADAM metallopeptidase with thrombospondin type 1 motif 5): ExTRI2; PMID 24470357
- FN1 (fibronectin 1): ExTRI2; PMID 28182006
- MYC (MYC proto-oncogene, bHLH transcription factor): ExTRI2 (27 up, 8 down); PMID 32296028, 24445865, 24309997, 31243099, 37463244, 29471852, 37672930, 30647871 and 23 more
- SGK3 (serum/glucocorticoid regulated kinase family member 3): ExTRI2; PMID 36082129
- BTG2 (BTG anti-proliferation factor 2): ExTRI2; PMID 32127464
- MMP3 (matrix metallopeptidase 3): ExTRI2; PMID 24470357
- XIAP (X-linked inhibitor of apoptosis): ExTRI2 (4 up, 1 down); PMID 16397259, 18708158, 36313366, 30194564, 24466371
- IFNB1 (interferon beta 1): ExTRI2; PMID 23596302
- MRC1 (mannose receptor C-type 1): ExTRI2; PMID 16615932
- CCL2 (C-C motif chemokine ligand 2): ExTRI2 (4 up, 0 down); PMID 20370601
- IRF7 (interferon regulatory factor 7): ExTRI2; PMID 28077651
- CIITA (class II major histocompatibility complex transactivator): ExTRI2; PMID 11431425
- MMP9 (matrix metallopeptidase 9): ExTRI2 (5 up, 0 down); PMID 15528190, 24470357, 33834451
- GCLM (glutamate-cysteine ligase modifier subunit): ExTRI2; PMID 31887452
- MYB (MYB proto-oncogene, transcription factor): ExTRI2 (2 up, 0 down); PMID 31882723, 26812885, 37808852, 22492511
- IFNG (interferon gamma): ExTRI2; PMID 35660024
- MYCN (MYCN proto-oncogene, bHLH transcription factor): ExTRI2; PMID 33016930
- NOX4 (NADPH oxidase 4): ExTRI2; PMID 28182006
- HPRT1 (hypoxanthine phosphoribosyltransferase 1): ExTRI2; PMID 37063434
- NEK7 (NIMA related kinase 7): ExTRI2; PMID 35138513
- SQSTM1 (sequestosome 1): ExTRI2; PMID 25002530
- MMP1 (matrix metallopeptidase 1): ExTRI2; PMID 24470357
- ADAMTS4 (ADAM metallopeptidase with thrombospondin type 1 motif 4): ExTRI2; PMID 24470357
- HSF1 (heat shock transcription factor 1): ExTRI2; PMID 35080342
- IL17A (interleukin 17A): ExTRI2; PMID 35660024
- HMOX1 (heme oxygenase 1): ExTRI2; PMID 31887452

Repressed targets (16):
- TP53 (tumor protein p53): ExTRI2 (3 up, 5 down); PMID 34188177, 30536701, 26745862, 34359807, 17942552, 32934219, 30146162, 16741955 and 1 more
- PPARGC1A (PPARG coactivator 1 alpha): ExTRI2 (0 up, 6 down); PMID 15297879, 15514168
- CDKN1A (cyclin dependent kinase inhibitor 1A): ExTRI2; PMID 34359807, 21378166
- BMAL1 (basic helix-loop-helix ARNT like 1): ExTRI2 (1 up, 1 down); PMID 31005255
- NR1D1 (nuclear receptor subfamily 1 group D member 1): ExTRI2 (0 up, 2 down); PMID 31005255
- BIRC2 (baculoviral IAP repeat containing 2): ExTRI2; PMID 24466371
- E2F1 (E2F transcription factor 1): ExTRI2; PMID 37247228
- KITLG (KIT ligand): ExTRI2; PMID 26011126
- MYBL2 (MYB proto-oncogene like 2): ExTRI2 (1 up, 3 down); PMID 10656684
- FBXW7 (F-box and WD repeat domain containing 7): ExTRI2; PMID 33117517
- ISYNA1 (inositol-3-phosphate synthase 1): ExTRI2; PMID 23833936
- NRF1 (nuclear respiratory factor 1): ExTRI2 (0 up, 2 down); PMID 15297879, 15514168
- AXL (AXL receptor tyrosine kinase): ExTRI2 (2 up, 1 down); PMID 31384397
- SLC7A3 (solute carrier family 7 member 3): ExTRI2; PMID 31599077
- CD274 (CD274 molecule): ExTRI2; PMID 37425776
- NPY4R (neuropeptide Y receptor Y4): ExTRI2; PMID 29899453

Targets with no sign in the literature, given a positive sign by the database's default rules (33):
- ANKRD37 (ankyrin repeat domain 37): IntAct; PMID 23746844
- CA1 (carbonic anhydrase 1): ExTRI2; PMID 22609543
- CDC6 (cell division cycle 6): ExTRI2; PMID 34549701
- CDC7 (cell division cycle 7): ExTRI2; PMID 31262335
- CDK1 (cyclin dependent kinase 1): ExTRI2; PMID 33122847
- COL1A1 (collagen type I alpha 1 chain): IntAct; PMID 23663783
- DIO1 (iodothyronine deiodinase 1): ExTRI2; PMID 20231357
- FHIT (fragile histidine triad diadenosine triphosphatase): ExTRI2; PMID 36637791
- FOS (Fos proto-oncogene, AP-1 transcription factor subunit): ExTRI2; PMID 23593388, 18086894
- GRIP1 (glutamate receptor interacting protein 1): ExTRI2; PMID 29170386
- GRN (granulin precursor): ExTRI2; PMID 12588988
- HNRNPH1 (heterogeneous nuclear ribonucleoprotein H1): IntAct; PMID 23663783
- IL12A (interleukin 12A): ExTRI2; PMID 25931145
- MAGI1 (membrane associated guanylate kinase, WW and PDZ domain containing 1): IntAct; PMID 23746844
- MDM2 (MDM2 proto-oncogene): ExTRI2; PMID 34188177
- MMP2 (matrix metallopeptidase 2): ExTRI2; PMID 33834451
- NELFE (negative elongation factor complex member E): ExTRI2; PMID 19844166
- NFAT5 (nuclear factor of activated T cells 5): ExTRI2; PMID 26209609
- NSMF (NMDA receptor synaptonuclear signaling and neuronal migration factor): ExTRI2; PMID 27833949
- OGT (O-linked N-acetylglucosamine (GlcNAc) transferase): ExTRI2; PMID 32611550
- PHF23 (PHD finger protein 23): ExTRI2; PMID 37882668
- POLR2A (RNA polymerase II subunit A): ExTRI2; PMID 31262335
- RBM8A (RNA binding motif protein 8A): ExTRI2; PMID 15905409
- SF3B1 (splicing factor 3b subunit 1): ExTRI2; PMID 35980303
- SIRT1 (sirtuin 1): ExTRI2; PMID 34188177
- SMAD3 (SMAD family member 3): ExTRI2; PMID 22308025
- STC2 (stanniocalcin 2): IntAct; PMID 23746844
- SUPT5H (SPT5 homolog, DSIF elongation factor subunit): ExTRI2; PMID 19844166, 11575923
- TCOF1 (treacle ribosome biogenesis factor 1): ExTRI2; PMID 38099650
- TP53RK (TP53 regulating kinase): ExTRI2; PMID 37882668
- UHMK1 (U2AF homology motif kinase 1): IntAct; PMID 23746844
- VEGFA (vascular endothelial growth factor A): ExTRI2; PMID 33122847
- VIM (vimentin): IntAct; PMID 23663783
